MNXR204919: reaction in the MetaNetX namespace

Reaction: glycochenodeoxycholate (MNXM1560588) + H2O (WATER) = H(+) (MNXM1) + glycine (MNXM29) + chenodeoxycholate (MNXM727182)
Mass and charge balanced.

The same reaction in each source database:
- VMH GCDCHOLBHSe: Water + glycochenodeoxycholate => h + chenodeoxycholate + Glycine
- VMH GCDCHOLBHSepp: Water + glycochenodeoxycholate => h + chenodeoxycholate + Glycine
- VMH GCDOCHAH: Water + glycochenodeoxycholate => h + Glycine + chenodeoxycholate
